3,23-dioxo-23,24-bisnorchol-4-ene (cpd46843) in ModelSEED biochemistry

formula C22H32O2, charge 0, mass 328.494; SMILES C[C@H](C=O)[C@H]1CC[C@H]2[C@@H]3CC=C4CC(=O)CC[C@]4(C)[C@H]3CC[C@]12C; InChIKey RQVQUIIAKJTIRT-HOFZUOGSSA-N

MetaCyc CPD-23362

Formed in:
- 22-hydroxy-3-oxochol-4-en-24-oyl-CoA <=> Acetyl-CoA + 3,23-dioxo-23,24-bisnorchol-4-ene (rxn59586)
Consumed in:
- H2O + NAD + 3,23-dioxo-23,24-bisnorchol-4-ene => NADH + 2 H+ + 3-one-23,24-bisnorchol-4-en-22-oate (rxn60355)